Organism: Homo sapiens
Source: OmniPath curated transcription factor targets

Targets, with the resources that list them (1):
- BMAL1 (basic helix-loop-helix ARNT like 1): CollecTRI, SIGNOR; PMID 24577401

Transcription factor: NR1D2 (nuclear receptor subfamily 1 group D member 2)
